MlrA regulon
Escherichia coli K-12 MG1655, RegulonDB 14.5

MlrA is a regulator of curli production in an avian pathogenic Escherichia coli strain and in Salmonella enterica serovar Typhimurium . Shiga toxin-encoding prophages have been observed to integrate at the mlrA gene of enterohemorrhagic E. coli . MlrA is a member of the MerR family, containing the conserved N-terminal DNA-binding domain present in members of this family . On the other hand, its C-terminal domain, probably used by a yet-to-be-identified effector, showed no similarity to any of the hitherto-characterized MerR family members . MlrA binds an AAAGTTGTACA(12N)TGCACAATTTT palindromic sequence and probably induces DNA underwinding, as in the case of MerR . Based on the site identified on the csgDp1 promoter, sites for another four genes were identified, two of which are transcriptional regulators .

Encoded by: mlrA
Also called: MlrA; YehV
Active forms: MlrA
Regulator type: transcription factor
Targets: 10 genes (10 activated, 0 repressed, 0 both)
Site symmetry: inverted-repeat
Sequences: binding site in capitals, flanks in lower case

Regulated transcription units and genes:
- csgDEFG (promoter csgDp1, sigma70): csgD, DNA-binding transcriptional dual regulator CsgD; csgE, curli assembly component CsgE; csgF, curli assembly component CsgF; csgG, curli secretion channel
    activator, site atgattttttAAAATTGTGCAATAAAAACCAAATGTACAACTTTtctatcattt at -129.5 from the transcription start; strong evidence (binding of purified proteins; gene expression analysis). PMID 20874755
- cadC (promoter cadCp, sigma70): cadC, DNA-binding transcriptional activator CadC
    activator, site agtgctccggACAATTTTCCATGGATTATTTTCTGAACATTTTTctttggcaaa at -201.5 from the transcription start; strong evidence (a person inferred or reviewed a computer inference of sequence function based on similarity to a consensus sequence.; binding of purified proteins). PMID 20874755
- rplU-rpmA-yhbE-obgE (promoter rplUp, sigma70): rplU, 50S ribosomal subunit protein L21; rpmA, 50S ribosomal subunit protein L27; yhbE, putative transporter YhbE; obgE, GTPase ObgE
    activator, site ttgtactgaaAAAATGGCACAGATAAACGTTACCGTACAAGTTGtgtttttttt at -85.5 from the transcription start; strong evidence (a person inferred or reviewed a computer inference of sequence function based on similarity to a consensus sequence.; binding of purified proteins). PMID 20874755
- ibaG (promoter ibaGp2, sigma24): ibaG, acid stress protein IbaG
    activator, site gggtaaacgaCAAAGTGTATACCCTGGCGAAATTGTATAATTTGcctgctgatg at -117.5 from the transcription start; strong evidence (a person inferred or reviewed a computer inference of sequence function based on similarity to a consensus sequence.; binding of purified proteins). PMID 20874755
- csgDEFG (promoter csgDp3, sigma38): csgD, DNA-binding transcriptional dual regulator CsgD; csgE, curli assembly component CsgE; csgF, curli assembly component CsgF; csgG, curli secretion channel
    activator, site atgattttttAAAATTGTGCAATAAAAACCAAATGTACAACTTTtctatcattt at -129.5 from the transcription start; strong evidence (binding of purified proteins; gene expression analysis). PMID 20874755
